Relations of Homo sapiens PDE4A in KEGG, through Pathway Commons
The pairs below are inferred automatically from reactions and complexes. Any citations are for those, not for the pair itself.

PDE4A catalyses a step that precedes the step catalysed by ACSL4 [PMID 8884271, 9210593, 9419816, 10725373, 10872825, 10906126 and 14 more]; ACSM5; ACSS2; ADPGK; ASNS; ASS1; CARNS1; FBP1; HLCS; LIPT1; NADSYN1; PPCS; SEPHS1; SLC27A5.